Ell3 (MGI:MGI:2673679)
GO-CAM causal activity model. Organism: Mus musculus.

Annotated activities:
- Ell3 acts causally upstream of or within positive regulation of neurogenesis [direct assay: PMID 22768269]
- Ell3 acts causally upstream of or within positive regulation of neural precursor cell proliferation [direct assay: PMID 22768269]
- Ell3 acts causally upstream of or within negative regulation of signal transduction by p53 class mediator [direct assay: PMID 22768269]
- Ell3 acts causally upstream of or within negative regulation of intrinsic apoptotic signaling pathway in response to DNA damage by p53 class mediator [mutant phenotype: PMID 22768269]